Gal3st1 (MGI:MGI:1858277)
GO-CAM causal activity model. Organism: Mus musculus.

Annotated activities:
- Gal3st1 has galactosylceramide sulfotransferase activity [direct assay: PMID 10727929]
- Gal3st1 acts causally upstream of or within myelination [mutant phenotype: PMID 11917099]
- Gal3st1 acts causally upstream of or within spermatogenesis [mutant phenotype: PMID 11917099]
- Gal3st1 acts causally upstream of or within galactosylceramide biosynthetic process [direct assay: PMID 10727929]
- Gal3st1 acts causally upstream of or within glycolipid biosynthetic process [author statement supported by traceable reference: PMID 11917099]
Other statements:
- Gal3st1 (located in Golgi membrane) [author statement supported by traceable reference: PMID 11917099]
- Gal3st1 (located in membrane) [sequence similarity: PMID 11917099]